Causal activity model. Organism: Danio rerio.

1. activity of eys [mutant phenotype: PMID 34502064]
   is causally upstream of or within regulation of retina development in camera-type eye [mutant phenotype: PMID 34502064]

2. activity of eys [mutant phenotype: PMID 34502064]
   is causally upstream of or within retina homeostasis [mutant phenotype: PMID 34502064]

3. activity of eys [mutant phenotype: PMID 34502064]
   is causally upstream of or within visual perception [mutant phenotype: PMID 34502064]

4. activity of eys [mutant phenotype: PMID 34502064]
   is causally upstream of or within visual behavior [mutant phenotype: PMID 34502064]
Other statements:
- eys
- molecular_function
- regulation of retina development in camera-type eye
- retina homeostasis
- visual behavior
- visual perception

Gene products: eys

Model: Retina homeostasis enabled by eys Drer